Pathway figure: Depiction of MAPK signaling pathway dysregulation and miRNAs in the KEGG database
Paper: Network and Pathway-Based Integrated Analysis Identified a Novel “rs28457673–miR-15/16/195/424/497 Family–IGF1R–MAPK Signaling Pathway” Axis Associated With Post-stroke Depression. Yan Li, et al. Front Cell Dev Biol. 2020;8:622424. PMC7870784, Figure 4
Automatic matches of the figure's words to Homo sapiens gene names (unchecked): IGF1R, ALK, NF1, MIA

Caption: A depiction of MAPK signaling pathway dysregulation and miRNAs in the KEGG database. (A) The green-colored background and miRNAs are representative of miRNA target genes that are known to contain miRSNPs located within their 3′-UTR regions. (B) A model illustrating the potential underlying mechanisms of rs28457673 that likely played an important role in influencing the levels of expression of IGF1R via associated interactions with members of the miR-15/16/195/497 family.
